# SNAI2 (snail family transcriptional repressor 2)

Organism: Homo sapiens
Source: CollecTRI
Content: signed transcription factor to target gene interactions collected from curated and text-mined resources

Activated targets (15):
- RUNX2 (RUNX family transcription factor 2): ExTRI, NTNU curated; PMID 19756381
- CXCL12 (C-X-C motif chemokine ligand 12): CytReg, ExTRI, NTNU curated, SIGNOR, TRRUST; PMID 21182836, 22074556
- SOX6 (SRY-box transcription factor 6): NTNU curated; PMID 21645238
- hsa-miR-221-3p: ExTRI, NTNU curated; PMID 23031797, 23939688
- MMP9 (matrix metallopeptidase 9): SIGNOR, TRRUST; PMID 22074556
- POU5F1 (POU class 5 homeobox 1): TRRUST; PMID 21567100
- SNAI2 (snail family transcriptional repressor 2): ExTRI, NTNU curated; PMID 16510505
- CXCR4 (C-X-C motif chemokine receptor 4): SIGNOR, TRRUST; PMID 22074556
- VIM (vimentin): ExTRI, NTNU curated; PMID 23160379
- TGFB3 (transforming growth factor beta 3): ExTRI, NTNU curated; PMID 18799618
- STAT1 (signal transducer and activator of transcription 1): ExTRI, NTNU curated; PMID 21645238
- MIR222 (microRNA 222): ExTRI, NTNU curated; PMID 23939688
- JAG1 (jagged canonical Notch ligand 1): SIGNOR, TRRUST; PMID 20509143
- L1CAM (L1 cell adhesion molecule): ExTRI, HTRI, NTNU curated; PMID 20799950, 21109948
- CD44 (CD44 molecule (IN blood group)): SIGNOR, TRRUST; PMID 20509143

Repressed targets (36):
- ACAN (aggrecan): GEREDB (sign from the factor's usual mode); PMID 12917416
- BRCA1 (BRCA1 DNA repair associated): ExTRI, NTNU curated; PMID 23011797
- BRCA2 (BRCA2 DNA repair associated): ExTRI, NTNU curated; PMID 15734731, 18990703
- CCND1 (cyclin D1): ExTRI, NTNU curated, SIGNOR; PMID 20564361, 21044962
- CDH1 (cadherin 1): ExTRI, GOA, NTNU curated, Pavlidis2021, SIGNOR, TRRUST; PMID 11912130, 12855644, 15300012, 15311212, 16273209, 16943193, 17655524, 18385519, 19389926, 19448627, 19635798, 20053763 and 20 more
- CDH17 (cadherin 17): ExTRI (sign from the factor's usual mode); PMID 16996643
- CDH2 (cadherin 2): ExTRI, NTNU curated, TRRUST (sign from the factor's usual mode); PMID 21796367, 22833386, 23160379
- CDH3 (cadherin 3): ExTRI, NTNU curated (sign from the factor's usual mode); PMID 22911700
- CDH5 (cadherin 5): ExTRI, NTNU curated; PMID 18663143, 19046938
- CLDN1 (claudin 1): ExTRI, NTNU curated (sign from the factor's usual mode); PMID 16232121
- COL2A1 (collagen type II alpha 1 chain): GEREDB (sign from the factor's usual mode); PMID 12917416
- CTNNB1 (catenin beta 1): ExTRI, NTNU curated; PMID 23160379
- CXADR (CXADR cell adhesion molecule): TRRUST; PMID 10487759
- CYP24A1 (cytochrome P450 family 24 subfamily A member 1): ExTRI, GEREDB, NTNU curated; PMID 19502595
- ESR1 (estrogen receptor 1): SIGNOR; PMID 20509143
- FOXA1 (forkhead box A1): ExTRI, NTNU curated; PMID 22203039
- HPGD (15-hydroxyprostaglandin dehydrogenase): ExTRI, NTNU curated, SIGNOR, TRRUST; PMID 17575121
- ITGA3 (integrin subunit alpha 3): GOA; PMID 16707493
- ITGB1 (integrin subunit beta 1): GOA; PMID 16707493
- ITGB4 (integrin subunit beta 4): GOA; PMID 16707493
- JUP (junction plakoglobin): ExTRI, NTNU curated; PMID 22496452
- KLF4 (KLF transcription factor 4): ExTRI, NTNU curated; PMID 22203039
- KRT19 (keratin 19): GEREDB, GOA; PMID 15737616
- KRT8 (keratin 8): GEREDB, GOA; PMID 15737616
- LPAR2 (lysophosphatidic acid receptor 2): TRRUST; PMID 17671192
- MMP17 (matrix metallopeptidase 17): GEREDB, TRRUST (sign from the factor's usual mode); PMID 20019845
- OCLN (occludin): ExTRI, NTNU curated; PMID 16924233
- PPARG (peroxisome proliferator activated receptor gamma): ExTRI, NTNU curated (sign from the factor's usual mode); PMID 17905753
- PRSS8 (serine protease 8): ExTRI, GEREDB, NTNU curated; PMID 16541421
- SOX5 (SRY-box transcription factor 5): NTNU curated; PMID 21645238
- SOX9 (SRY-box transcription factor 9): ExTRI, NTNU curated, Pavlidis2021; PMID 19756381, 21645238
- TCF15 (transcription factor 15): GEREDB; PMID 16516838
- TGFBR2 (transforming growth factor beta receptor 2): ExTRI, NTNU curated (sign from the factor's usual mode); PMID 22028892
- TRPS1 (transcriptional repressor GATA binding 1): ExTRI, NTNU curated; PMID 23031797
- UBE2D3 (ubiquitin conjugating enzyme E2 D3): ExTRI, NTNU curated, SIGNOR, TRRUST; PMID 21044962
- VDR (vitamin D receptor): ExTRI, GEREDB, NTNU curated, SIGNOR, TRRUST; PMID 18485278, 19502595, 20138990
